RHEA:40671: 2-iminobutanoate/2-iminopropanoate deaminase

Enzyme classification: EC 3.5.99.10, 2-iminobutanoate/2-iminopropanoate deaminase
Equation: 2-iminopropanoate + H2O = pyruvate + NH4(+)
Participants:
- 2-iminopropanoate [2-iminiopropionate]: CHEBI:44400; formula C3H5NO2, charge 0; SMILES CC(=[NH2+])C(=O)[O-]
- H2O [water]: CHEBI:15377; formula H2O, charge 0; SMILES O
- pyruvate: CHEBI:15361; formula C3H3O3, charge -1; SMILES CC(=O)C(=O)[O-]
- NH4(+) [ammonium]: CHEBI:28938; formula H4N, charge 1; SMILES [NH4+]
Reaction SMILES (left to right): CC(=[NH2+])C(=O)[O-].[H]O[H]>>CC(=O)C(=O)[O-].[H][N+]([H])([H])[H]
Status: approved, chemically balanced.
Gene Ontology function: GO:0120243 2-iminopropanoate deaminase activity
Cross-references: EcoCyc RXN-15127; MetaCyc RXN-15127; KEGG R11099
Comment: This reaction can occur spontaneously. RHEA:40671 part of RHEA:13441 RHEA:40671 part of RHEA:13965 RHEA:40671 part of RHEA:13977 RHEA:40671 part of RHEA:15445 RHEA:40671 part of RHEA:18121 RHEA:40671 part of RHEA:18873 RHEA:40671 part of RHEA:19169 RHEA:40671 part of RHEA:19553 RHEA:40671 part of RHEA:21704 RHEA:40671 part of RHEA:22424 RHEA:40671 part of RHEA:24927 RHEA:40671 part of RHEA:24931 RHEA:40671 part of RHEA:64740 RHEA:40671 part of RHEA:64744 RHEA:40671 part of RHEA:64748 RHEA:40671 part of RHEA:64752 RHEA:40671 part of RHEA:64756 RHEA:40671 part of RHEA:64760 RHEA:40671 part of RHEA:75355 RHEA:40671 part of RHEA:87327

Enzymes curated in Swiss-Prot (13 proteins, 13 organisms):
- Arabidopsis thaliana (Mouse-ear cress): RIDA, Reactive Intermediate Deaminase A, chloroplastic (Q94JQ4; experimental; PMID:25070638)
- Homo sapiens (Human): RIDA, 2-iminobutanoate/2-iminopropanoate deaminase (P52758; experimental; PMID:22094463)
- Bacillus subtilis (strain 168): ridA, 2-iminobutanoate/2-iminopropanoate deaminase (P37552)
- Bos taurus (Bovine): RIDA, 2-iminobutanoate/2-iminopropanoate deaminase (Q3T114; by similarity)
- Capra hircus (Goat): RIDA, 2-iminobutanoate/2-iminopropanoate deaminase (P80601; by similarity)
- Dermatophagoides farinae (American house dust mite): MAG133, 2-iminobutanoate/2-iminopropanoate deaminase (A0A1J1DL12; curator inference; PMID:27539850)
- Escherichia coli (strain K12): ridA, 2-iminobutanoate/2-iminopropanoate deaminase (P0AF93)
- Escherichia coli O6:H1 (strain CFT073 / ATCC 700928 / UPEC): yjgF, 2-iminobutanoate/2-iminopropanoate deaminase (P0AF94)
- Mus musculus (Mouse): Rida, 2-iminobutanoate/2-iminopropanoate deaminase (P52760; by similarity)
- Pyrococcus furiosus (strain ATCC 43587 / DSM 3638 / JCM 8422 / Vc1): ridA, 2-iminobutanoate/2-iminopropanoate deaminase (Q8U308)
- Rattus norvegicus (Rat): Rida, 2-iminobutanoate/2-iminopropanoate deaminase (P52759; by similarity)
- Salmonella typhimurium (strain LT2 / SGSC1412 / ATCC 700720): ridA, 2-iminobutanoate/2-iminopropanoate deaminase (Q7CP78)
- Shigella flexneri: yjgF, 2-iminobutanoate/2-iminopropanoate deaminase (P0AF95)

Literature: PMID:22094463, PMID:8236444, PMID:4750769, PMID:14596599
